Organism: Anabaena variabilis

Member: Acyl carrier protein, gene acpP, UniProt P20803
  Location: Cytoplasm
  Function: Carrier of the growing fatty acid chain in fatty acid biosynthesis.
  Evidence for the pathway: by sequence model

Pathway: fatty acid biosynthesis (lipid metabolism) in Anabaena variabilis.
